Protein complexes predicted from mass spectrometry experiments, hu.MAP 3.0, confidence level 3 of 6 (1 is the highest)
Organism: Homo sapiens

Complex 07880.1: CAVIN2, DMRT1
Complex 07881.1: YTHDF3, ZNF598, ZC3H7A, YTHDF1
Complex 07882.1: PCDHB14, PCDHGB7, PCDHGB6, PCDHGA10, PCDHA9, PCDHA11
Complex 07883.1: CHM, CHML, RAB7B, RAB17, RAB9B
Complex 07884.1: MCCD1, PDSS2
Complex 07885.1: PGRMC2, DNAL1, CAMSAP1, MFHAS1
Complex 07886.1: KCNA10, REEP2, REEP1
Complex 07887.1: SHTN1, ARHGAP4, CDC42BPG, LURAP1L, FAM167A, TSGA10, ARHGAP35, NYNRIN
Complex 07888.1: RFPL4A, FAM90A26, BRD4, BRD2, BRD3, FAM90A1, KDM5B
Complex 07889.1: TMEM176B, OPRPN, SLC5A4
Complex 07890.1: COX7A2, UQCRFS1, LYRM7, NDUFAF7
Complex 07891.1: TFAM, ZNF672, CDC42BPA, ZNF57, KCTD17, FAM89A, NLRP1, THAP9, ZNF358, NARF, ZMYND8
Complex 07892.1: TP53I11, LRP2, TRAM2, ANKRD13C, SLC35F5, TTYH2, MANSC1
Complex 07893.1: PABPC1L, GSPT2
Complex 07894.1: CHRNB4, C6orf89
Complex 07895.1: MT-ATP8, ATP5ME, TAS2R41, PTH2, PIGM
Complex 07896.1: NPC1, CD151
Complex 07897.1: TNFAIP3, OTUD5
Complex 07898.1: ST3GAL1, GOLPH3L, GOLPH3, GMPPB
Complex 07899.1: TXNDC11, LHFPL1
Complex 07900.1: ELP1, PLEKHN1, FAM219B, ELP2, ELP3, KPTN
Complex 07901.1: SLC16A7, FPR2, GPR155, NIPA2, TRIM4
Complex 07902.1: SYNGR3, F2R, ARMC6, GALNT11, MUL1, RCE1
Complex 07903.1: CREM, ZNF611, TUFT1, CYTH4
Complex 07904.1: CASC3, MAGOH, SDE2, MAGOHB, PYM1, RBM8A
Complex 07905.1: RAD51B, RAD51C, XRCC2, RAD51D, NXPH1
Complex 07906.1: EIF4E2, GIGYF1, GIGYF2, EIF4ENIF1
Complex 07907.1: TRAPPC13, TRAPPC3, TRAPPC6A, P0DI82, TRAPPC10, RUFY4, TRAPPC11, TRAPPC6B, TRAPPC5, TRAPPC14, TRAPPC12, TRAPPC9, BCL2L14, TBC1D14, TRAPPC2L, TRAPPC4, TRAPPC8, TRAPPC1
Complex 07908.1: CCP110, PHLDB3
Complex 07909.1: DDX5, CAPRIN1, FOCAD, KIAA0408, AKR7L, CCDC124, AVEN, NOB1
Complex 07910.1: NCBP1, TRA2A, LIN28B, SRSF8, LUC7L2
Complex 07911.1: NLGN4X, NLGN1, NLGN3
Complex 07912.1: PKN2, PNMA2
Complex 07913.1: SLC18B1, TMPRSS11B
Complex 07914.1: ELANE, PRTN3, CEACAM6, CFAP58, ELOA2, LRRC17
Complex 07915.1: ARHGDIB, EGFL8
Complex 07916.1: RNF31, SHARPIN
Complex 07917.1: DHX8, OVOL2
Complex 07918.1: DENND11, AMD1, GADD45A, FREM2, FAT4, DKKL1, MGAT4B, PCDHGA11
Complex 07919.1: TUSC2, HSPA4L, BAG2, BAG3, P0DMV9, HSPA8, POU2F1, HSPA6, DNAJB1, STIP1, HSPA1L, HSPA4, HSPA2, MLF2, HERC4, C3orf38, PNPLA5, CCDC117, METTL21A, HSPH1, DNAJC7, ILRUN, ARMC1, HSPBP1, DNAJB4, BAG5, STUB1
